Relations of Homo sapiens NINL in PhosphoSitePlus, through Pathway Commons

NINL has its phosphorylation controlled by AURKB [PMID 20864540, 20890132, 27251275]; CDK1 [PMID 20864540, 20890132]; PLK1 [PMID 12852856].